# Tazarotene
Organism: Homo sapiens

Receptors in cell-cell communication lists:
- RARA (Retinoic acid receptor alpha): listed by MetaLinksDB; metabolite binding; score 931; metabolite activation
- RARB (Retinoic acid receptor beta): listed by MetaLinksDB; metabolite binding; score 990; metabolite activation
- RARG (Retinoic acid receptor gamma): listed by MetaLinksDB; metabolite binding; score 961; metabolite activation
- RXRB (Retinoic acid receptor RXR-beta): listed by MetaLinksDB; metabolite binding; score 800; metabolite activation